BSD2 (SGD:S000000494)
GO-CAM causal activity model. Organism: Saccharomyces cerevisiae S288C.

Annotated activities:
- BSD2 acts in protein targeting to vacuole [mutant phenotype: PMID 14988731]
- BSD2 acts in ubiquitin-dependent protein catabolic process [mutant phenotype: PMID 16456538]
- BSD2 acts in metal ion transport [mutant phenotype: PMID 9115231]
- BSD2 has protein binding; input RSP5 [physical interaction: PMID 14988731]
Other statements:
- BSD2 (located in endoplasmic reticulum) [direct assay: PMID 9115231]
- BSD2 (located in fungal-type vacuole membrane) [direct assay: PMID 14988731]
- BSD2 (located in fungal-type vacuole) [direct assay: PMID 23708375]